MNXR162952: reaction in the MetaNetX namespace

Reaction: Hexacosanoyl-CoA (MNXM1093160) + acetyl-CoA (MNXM1104266) = 3-oxooctanoyl-CoA (MNXM1093448) + CoA (MNXM727276)
Not balanced or not checked.
Compounds:
- Hexacosanoyl-CoA (MNXM1093160; biggM:hexcoa)
- acetyl-CoA (MNXM1104266; chebi:57288), C23H34N7O17P3S, charge -4, SMILES CC(=O)SCCNC(=O)CCNC(=O)[C@H](O)C(C)(C)COP(=O)([O-])OP(=O)([O-])OC[C@H]1O[C@@H](N2C=NC3=C2N=CN=C3N)[C@H](O)[C@@H]1OP(=O)([O-])[O-]
- 3-oxooctanoyl-CoA (MNXM1093448; chebi:62619), C29H44N7O18P3S, charge -4, SMILES CCCCCC(=O)CC(=O)SCCNC(=O)CCNC(=O)[C@H](O)C(C)(C)COP(=O)([O-])OP(=O)([O-])OC[C@H]1O[C@@H](N2C=NC3=C2N=CN=C3N)[C@H](O)[C@@H]1OP(=O)([O-])[O-]
- CoA (MNXM727276; chebi:57287), C21H32N7O16P3S, charge -4, SMILES CC(C)(COP(=O)([O-])OP(=O)([O-])OC[C@H]1O[C@@H](N2C=NC3=C2N=CN=C3N)[C@H](O)[C@@H]1OP(=O)([O-])[O-])[C@@H](O)C(=O)NCCC(=O)NCCS

The same reaction in each source database:
- BiGG THEXCOA: Acetyl-CoA + 4 H+ + Hexacosanoyl-CoA = Coenzyme A + 3-oxo-octanoyl-coa
